amylopectin(n) (cpd16137) in ModelSEED biochemistry

Consumed in:
- H2O + amylopectin(n) <=> D-Glucose + amylopectin(n-1) (rxn11055)
- H2O + amylopectin(n) <=> maltodextrin(m) + amylopectin(n-m) (rxn11056)
- H2O + amylopectin(n) <=> Maltose + amylopectin(n-2) (rxn11057)